Organism: Homo sapiens

Regulation collected from pathway and interaction resources:
CTNNB1 (Catenin beta-1) induces transcription of [this gene product] [TransmiR; PMID 26071557]
EGR1 (Early growth response protein 1) regulates transcription of [this gene product] [TransmiR; PMID 20811575]
HNF4A (Hepatocyte nuclear factor 4-alpha) induces transcription of [this gene product] [TransmiR; PMID 24752868]
LEF1 (Lymphoid enhancer-binding factor 1) induces transcription of [this gene product] [TransmiR; PMID 26071557]
MYCN (N-myc proto-oncogene protein) represses transcription of [this gene product] [TransmiR; PMID 27167114]
SOX2 (Transcription factor SOX-2) induces transcription of [this gene product] [TransmiR; PMID 25156079]

Target: hsa-miR-124-5p
Identifier: MIMAT0004591